PVR
Type: protein
Organism: Homo sapiens
Identifier: P15151
Protein name: Poliovirus receptor

Curated causal relations that act on it:
1. ATM (Serine-protein kinase ATM) increases the expression of PVR by transcriptional regulation (indirect).
  Evidence (PMID 21406724; Homo sapiens, natural killer cell): The up-regulation of PVR expression involves DNA-damage response (DDR)-dependent pathways, because we found that pharmacologic inhibition of ATM and ATR kinases reduced PVR expression and that PVR was almost exclusively induced on cells expressing the DDR marker γH2AX.
2. MARCHF9 (E3 ubiquitin-protein ligase MARCHF9) destabilizes PVR by ubiquitination.
  Evidence (PMID 19457934; Homo sapiens, B-lymphocyte cell line): MARCH9, a member of the RING-CH family of transmembrane E3 ubiquitin ligases, down-regulates CD4, major histocompatibility complex-I (MHC), and ICAM-1 in lymphoid cells. To identify novel MARCH9 substrates, we used high throughput flow cytometry and quantitative mass spectrometry by stable isotope labeling by amino acids in cell culture (SILAC) to determine the differential expression of plasma membrane proteins in a MARCH9-expressing B cell line. This combined approach identified 13 potential new MARCH9 targets.